EGF
Type: protein
Organism: Homo sapiens
Identifier: P01133
Protein name: Pro-epidermal growth factor

Targets:
- EGF up-regulates the activity of EGFR by binding. PMID 12297050
- EGF up-regulates EGFR by binding. PMID 12648462
- EGF up-regulates ERBB2 by binding. PMID 11279155
- EGF increases the expression of HBA1 by transcriptional regulation (indirect). PMID 9168989
- EGF increases the expression of HBB by transcriptional regulation (indirect). PMID 9168989